A KEGG ortholog group

Pathways
Viral genome structure (map03230)
Virion - Influenza virus (map03261)

Functional classification
KEGG Orthology (KO) > Brite Hierarchies > Viral protein families > Viral proteins
Viral proteins > -ssRNA viruses > Influenza virus

The ortholog described above: Influenza A virus hemagglutinin HA2 chain
KEGG ortholog K25161
Symbol: HA2

References
Winter G et al. Nucleotide sequence of the haemagglutinin gene of a human influenza virus H1 subtype. Nature 292:72-5 (1981) PMID:7278968
